Pathway figure: Overexpression of the Coq8 Kinase in Saccharomyces cerevisiae coq Null Mutants Allows for Accumulation of Diagnostic Intermediates of the Coenzyme Q6 Biosynthetic Pathway
Paper: Overexpression of the Coq8 Kinase in Saccharomyces cerevisiae coq Null Mutants Allows for Accumulation of Diagnostic Intermediates of the Coenzyme Q6 Biosynthetic Pathway. Letian X. Xie, et al. J Biol Chem. 2012 Jul 6;287(28):23571-23581. PMC3390632, F1
Candidate Homo sapiens genes, from OCR of the figure and alias matching: COG5, COQ5, COG3, COQ2, COG2, COG7, CRH, LAP

Caption: S. cerevisiae Q6biosynthetic pathway. Accumulation of Q6biosynthetic intermediates is caused by the overexpression of Coq8 in Δcoq strains. The classic Q biosynthetic pathway is shown in path 1 emanating from 4-HB. Coq1 (not shown) synthesizes the hexaprenyl-diphosphate tail that is transferred by Coq2 to 4-HB to form HHB. R represents the hexaprenyl tail present in all intermediates from HHB to Q6. Alternatively, in path 2, pABA is prenylated by Coq2 to form HAB. Both HHB and HAB are early Q6 intermediates, readily detected in each of the coq null strains (Δcoq3-Δcoq9). The numbering of the aromatic carbon atoms used throughout this study is shown on the reduced form of Q6, Q6H2. Coq8 OE in certain Δcoq strains leads to the accumulation of the following compounds: 4-AP, 3-hexaprenyl-4-aminophenol; 4-HP, 3-hexaprenyl-4-hydroxyphenol; HHAB, 3-hexaprenyl-4-amino-5-hydroxybenzoic acid; HMAB, 3-hexaprenyl-4-amino-5-methoxybenzoic acid; DDMQ6H2, is the reduced form of demethyl-demethoxy-Q6; IDMQ6, 4-imino-demethoxy-Q6; IDMQ6H2, 4-amino-demethoxy-Q6H2; DMQ6, demethoxy-Q6; DMQ6H2, demethoxy-Q6H2. IDDMQ6H2, 2-demethyl-4-amino-demethoxy-Q6H2, and DHHB, 3-hexaprenyl-4,5-dihydroxybenzoic acid, are shown in parentheses to indicate that they have not been detected in this study. Black dotted arrows (from path 2 to path 1) designate the replacement of the C4-amine with a C4-hydroxyl and correspond to the C4-deamination/deimination reaction. A putative mechanism to replace the C4-imino group with the C4-hydroxy group is shown in blue brackets for IDMQ6 but could also occur on 2-demethyl-4-amino-demethoxy-Q6 (IDDMQ6) (not shown). 4-AP and 4-HP, which are formed upon inhibition of the C5-hydroxylation catalyzed by Coq6, are shown in red. Analogues of 4-HB and pABA allowing the bypass of certain steps in Q biosynthesis are indicated in green. Steps defective in the Δcoq9 strain are designated with a red asterisk.
